Pathway figure: Effects and mechanisms of lactate on macrophage polarization
Paper: Lactate-mediated metabolic reprogramming of tumor-associated macrophages: implications for tumor progression and therapeutic potential. Xiaohan Jin, et al. Front Immunol. 2025;16(NA). PMC12106438, F3
Automatic matches of the figure's words to Homo sapiens gene names (unchecked): TAM, HIF1A, HK2, ARG1, MPC1, GPR65, HMGB1

Caption: Effects and mechanisms of lactate on macrophage polarization. Lactate regulates macrophage polarization through multiple mechanisms, including the stabilization of HIF-1α, modulation of NF-κB signaling, activation of lactate receptors GPR65, and pH-dependent effects. These pathways converge to upregulate key factors such as Arg1, VEGF, and CD206, collectively driving the transition toward an immunosuppressive M2 phenotype. (Created with BioRender.com)
